Svep1 (MGI:MGI:1928849)
GO-CAM causal activity model. Organism: Mus musculus.

Annotated activities:
- Svep1 has chromatin binding [direct assay: PMID 15522233]
- Svep1 acts causally upstream of or within Tie signaling pathway [mutant phenotype: PMID 28179430]
- Svep1 acts causally upstream of or within epithelial cell-cell adhesion [sequence orthology: PMID 27892606]
- Svep1 acts causally upstream of or within lymph vessel morphogenesis (occurs in thoracic duct) [sequence orthology: PMID 28179430]
- Svep1 acts causally upstream of or within lymph vessel morphogenesis [mutant phenotype: PMID 28179432]
- Svep1 acts causally upstream of or within lymph vessel development [mutant phenotype: PMID 28179432]
- Svep1 acts causally upstream of or within tight junction organization [mutant phenotype: PMID 28179432]
- Svep1 acts causally upstream of or within lymph circulation [mutant phenotype: PMID 28179430]
- Svep1 acts causally upstream of or within epidermis development [mutant phenotype: PMID 27892606]
- Svep1 acts causally upstream of or within gene expression (input Foxc2; input Tie1) [mutant phenotype: PMID 28179430]
- Svep1 acts causally upstream of or within cell migration (occurs in lymphangioblast) [sequence orthology: PMID 28179432]
- Svep1 has protein binding; input Angpt1 [physical interaction: PMID 28179430]
- Svep1 has protein binding; input Angpt2 [physical interaction: PMID 28179430]
Other statements:
- Svep1 (located in cytoplasm) [sequence orthology: PMID 27892606]
- Svep1 (located in extracellular matrix) [author statement supported by traceable reference: PMID 28179430]
- Svep1 (located in extracellular region) [direct assay: PMID 28179430]
- Svep1 (located in extracellular region) [sequence similarity: PMID 11062057]
- Svep1 (located in nucleus) [sequence orthology: PMID 27892606]